Enzyme: precorrin-6A synthase (deacetylating)
EC 2.1.1.152
Class: Transferases > Transferring one-carbon groups > Methyltransferases
Systematic name: S-adenosyl-L-methionine:precorrin-5 C1-methyltransferase (deacetylating)
Also called: precorrin-6X synthase (deacetylating); CobF

## Reaction
* S-adenosyl-L-methionine + precorrin-5 + H2O = S-adenosyl-L-homocysteine + precorrin-6A + acetate

## Reactions in KEGG
* Precorrin 6X + Acetate + S-Adenosyl-L-homocysteine <=> Precorrin 5 + S-Adenosyl-L-methionine + H2O (R05219)

## Substrates
* S-adenosyl-L-methionine; precorrin 5; H2O

## Products
* S-adenosyl-L-homocysteine; precorrin 6A; acetate

## Pathways
* Porphyrin metabolism (map00860)
* Metabolic pathways (map01100)

## Comment
* The enzyme, which participates in the aerobic (late cobalt insertion) cobalamin biosythesis pathway, catalyses two reactions -the methylation of carbon C1 of precorrin-5, and its deacetylation, forming precorrin-6A. See EC 2.1.1.195, cobalt-precorrin-5B (C1)-methyltransferase, for the C1-methyltransferase that participates in the anaerobic cobalamin biosynthesis pathway.

## Orthologs
* precorrin-6A synthase (cobF, K02228)

## History
* EC 2.1.1.152 created 2004

## References
* Debussche L et al. Biosynthesis of the corrin macrocycle of coenzyme B12 in Pseudomonas denitrificans. J Bacteriol 175:7430-40 (1993) PMID:8226690
* Warren MJ et al. The biosynthesis of adenosylcobalamin (vitamin B12). Nat Prod Rep 19:390-412 (2002) PMID:12195810
